MNXR187089: reaction in the MetaNetX namespace

Reaction: 2 H(+) + 2 Reduced-ferredoxins + O2 + deoxypseudomonic acid B-[mAcpE] = 2 Oxidized-ferredoxins + deoxymupirocin P-[acp] + 2 H2O
Mass and charge balanced.
Compounds:
- H(+) (MNXM1; mnx:PROTON), H, charge 1, SMILES [H+]
- Reduced-ferredoxins (MNXM681091; seedM:cpd28082), Fe2S2*8, charge 5, SMILES [*][*][Fe+2]1([*][*])S[Fe+3]([*][*])([*][*])S1
- O2 (MNXM735438; chebi:15379), O2, charge 0, SMILES O=O
- deoxypseudomonic acid B-[mAcpE] (MNXM743876; metacycM:Deoxypseudomonic-Acid-B-ACP), C40H67N3O16PS*2, charge -1, SMILES [*]N[C@@H](COP(=O)([O-])OCC(C)(C)[C@@H](O)C(=O)NCCC(=O)NCCSC(=O)CCCCCCCCOC(=O)/C=C(\C)C[C@@H]1OC[C@](O)(C/C=C/[C@@H](C)[C@H](C)O)[C@@H](O)[C@H]1O)C([*])=O
- Oxidized-ferredoxins (MNXM588581; seedM:cpd27757), Fe2S2*8, charge 6, SMILES [*][*][Fe+3]1([*][*])S[Fe+3]([*][*])([*][*])S1
- deoxymupirocin P-[acp] (MNXM743874; metacycM:Deoxy-MupU-Product), C40H65N3O16PS*2, charge -1, SMILES [*]N[C@@H](COP(=O)([O-])OCC(C)(C)[C@@H](O)C(=O)NCCC(=O)NCCSC(=O)CCCCCCCCOC(=O)/C=C(\C)C[C@@H]1OC[C@](O)(C/C=C/[C@@H](C)[C@H](C)O)[C@@H](O)C1=O)C([*])=O
- H2O (WATER; mnx:WATER), H2O, charge 0, SMILES [H]O[H]

The same reaction in each source database:
- ModelSEED rxn46813: O2 + 2 H+ + 2 Reduced-ferredoxins + Deoxypseudomonic-Acid-B-ACP = 2 H2O + 2 Oxidized-ferredoxins + Deoxy-MupU-Product
